Organism: Bacillus cereus (strain AH187)

Sub-pathway: CTP from cytidine
Step 1 of 3: Uridine kinase, gene udk (BCAH187_A4513), UniProt B7HQD8, EC 2.7.1.48
  uridine + ATP = UMP + ADP + H(+) [RHEA:16825]
  cytidine + ATP = CMP + ADP + H(+) [RHEA:24674]
  Location: Cytoplasm
  Evidence for the pathway: by sequence model

Pathway: CTP biosynthesis via salvage pathway (pyrimidine metabolism) in Bacillus cereus (strain AH187).
